Relations of Homo sapiens CYP17A1 in Recon X, through Pathway Commons
Pathway Commons derived these pairs by rule from the database's reactions. Any PMIDs belong to those reactions, and may not test the pair.

CYP17A1 catalyses a step that follows the step catalysed by HSD11B2 [PMID 7859916, 10049998, 11673786, 15466942]; HSD3B2 [PMID 1714904, 1944309, 2243100, 2770297, 2843762, 7578007 and 14 more]; STS [PMID 1606923, 7578007, 7893148, 10049998, 12915666].
CYP17A1 catalyses a step that precedes the step catalysed by ACSS1 [PMID 4326157, 7578007, 10049998, 11150295, 17386955]; CYP21A2 [PMID 1864962, 3038528, 3487786, 7893148, 10406467, 16541276 and 3 more]; HSD17B2 [PMID 7578007, 8099587, 10049998, 12915666, 15562394, 15640159 and 7 more]; HSD17B3 [PMID 2197970, 7578007, 8075637, 8547185, 9536209, 10049998 and 13 more]; HSD3B2 [PMID 1944309, 2243100, 2770297, 7578007, 7893148, 9536209 and 7 more]; SRD5A1 [PMID 7578007, 10049998, 12915666, 14643063]; SRD5A2 [PMID 7578007, 10049998, 12915666, 14643063]; STS [PMID 1606923, 7893148, 10049998, 16030167, 16054388, 17194026 and 1 more].
CYP17A1 controls consumption of 17alpha-hydroxypregnenolone [PMID 7578007, 7893148, 9536209, 9931027, 10049998, 10406467 and 8 more]; 17alpha-hydroxyprogesterone [PMID 1714904, 2843762, 7578007, 8550762, 9326943, 9435441 and 12 more]; cortisol [PMID 10049998]; pregnenolone [PMID 1714904, 2843762, 7893148, 8550762, 9326943, 9435441 and 14 more]; progesterone [PMID 1714904, 2843762, 7893148, 8550762, 9326943, 9435441 and 12 more].
CYP17A1 controls production of 11beta-hydroxyandrost-4-ene-3,17-dione [PMID 10049998]; 17alpha-hydroxypregnenolone [PMID 7893148, 10406467, 16030167, 17194026, 17386955, 29100959]; 17alpha-hydroxyprogesterone [PMID 7893148, 10406467, 16030167, 17194026, 17386955, 21427057 and 1 more]; acetaldehyde [PMID 7893148, 9536209, 9931027, 10049998, 10406467, 12915666]; acetate [PMID 7578007, 10049998, 17386955]; androst-4-ene-3,17-dione [PMID 7578007, 10049998, 10406467, 12915666, 14522586, 15555913 and 6 more]; dehydroepiandrosterone [PMID 7578007, 7893148, 9536209, 9931027, 10049998, 10406467 and 8 more].